S-2-(Indol-3-yl)acetyl-CoA (cpd11175) in ModelSEED biochemistry

formula C31H39N8O17P3S, charge -4, mass 921.0; SMILES CC(C)(COP(=O)([O-])OP(=O)([O-])OC[C@H]1O[C@@H](n2cnc3c(N)ncnc32)[C@H](O)[C@@H]1OP(=O)([O-])[O-])[C@@H](O)C(=O)NCCC(=O)NCCSC(=O)Cc1c[nH]c2ccccc12; InChIKey WXOGUAPLOCTRFO-HSJNEKGZSA-J

Synonyms: (indol-3 yl)acetyl-CoA; (indol-3-yl)acetyl-CoA; (indolyl)acetyl-CoA; 3'-phosphonatoadenosine 5'-[3-(3-hydroxy-4-{[3-({2-[(1H-indol-3-ylacetyl)sulfanyl]ethyl}amino)-3-oxopropyl]amino}-2,2-dimethyl-4-oxobutyl) diphosphate]; S-(indol-3-ylacetyl)-CoA(4-); S-2-(indol-3 yl)acetyl-CoA; indol-3-ylacetyl-CoA; indol-3-ylacetyl-CoA tetraanion

KEGG C15489; MetaCyc S-2-INDOL-3-YLACETYL-COA; ChEBI 57271; BiGG indaccoa

Formed in:
- CoA + Indolepyruvate + Oxidizedferredoxin <=> CO2 + H+ + S-2-(Indol-3-yl)acetyl-CoA + Reducedferredoxin (rxn07193, EC 1.2.7.8)
- CoA + Indolepyruvate + 2 ferredoxin (oxidized) 2[4Fe-4S] <=> CO2 + H+ + S-2-(Indol-3-yl)acetyl-CoA + 2 ferredoxin (reduced) 2[4Fe-4S] (rxn10561)
- ATP + CoA + Indoleacetate <=> PPi + AMP + S-2-(Indol-3-yl)acetyl-CoA (rxn10586)
- CoA + Indolepyruvate + Oxidized-ferredoxins <=> CO2 + H+ + S-2-(Indol-3-yl)acetyl-CoA + Reduced-ferredoxins (rxn17213, EC 1.2.7.8)
- CoA + Indolepyruvate + 2 Oxidized-ferredoxins <=> CO2 + H+ + S-2-(Indol-3-yl)acetyl-CoA + 2 Reduced-ferredoxins (rxn40774, EC 1.2.7.8)
- CoA + Indolepyruvate + 2 oxidized [2Fe-2S]-[ferredoxin] <=> CO2 + H+ + S-2-(Indol-3-yl)acetyl-CoA + 2 reduced [2Fe-2S]-[ferredoxin] (rxn48769)
- CoA + (indol-3-yl)acetyl-AMP <=> AMP + H+ + S-2-(Indol-3-yl)acetyl-CoA (rxn56772)
- Succinyl-CoA + Indoleacetate <=> Succinate + S-2-(Indol-3-yl)acetyl-CoA (rxn56778)